EC 3.2.1.99: arabinan endo-1,5-alpha-L-arabinanase (BRENDA) (part 3 of 4)
Reaction: endohydrolysis of (1->5)-alpha-arabinofuranosidic linkages in (1->5)-arabinans

Hong, M.R.; Park, C.S.; Oh, D.K. Characterization of a thermostable endo-1,5-alpha-L-arabinanase from Caldicellulorsiruptor saccharolyticus (2009), Biotechnol. Lett., 31, 1439-1443.
Organisms: Caldicellulosiruptor saccharolyticus DSM 8903
Protein: Csac_1560 (A4XJR7)
Substrates and products: 1,5-alpha-L-arabinan + H2O -> ? (debranched arabinan, best substrate); no activity for arabinoxylan, 1,4-beta-D-xylose units with side chains of 1,3-alpha-L-arabinose, xylan, starch, or 4-nitrophenyl-alpha-L-arabinofuranoside, a typical substrate for the arabinofuranosidase. Synergistic hydroysis of arabinan by endo-1,5-alpha-L-arabinanase and alpha-L-arabinofuranosidase; sugar beet arabinan + H2O -> ? (the substrate is composed of 1,2-alpha- and 1,3-alpha-L-arabinofuranosyl side chains linked to a 1,5-alpha-L-arabinofuranosyl backbone)
Activators (+): Ba2+; Co2+; Fe2+; Mg2+; Mn2+; Ni2+
Inhibitors (-): Ca2+; Cu2+; Zn2+
kcat: 50 s-1 for 1,5-alpha-L-arabinan (recombinant enzyme, pH 6.5, 75°C)
Specific activity: 2.6 µmol/min/mg (purified recombinant enzyme, substrate is sugar beet arabinan); 12 µmol/min/mg (purified recombinant enzyme, substrate 1,5-alpha-L-arabinan)
Subunits: dimer (2 * 56000, recombinant His-tagged enzyme, SDS-PAGE, 2 x 56268, sequence calculation); structure modelling and analysis, overview
Molecular weight: 56000 Da (2 * 56000, recombinant His-tagged enzyme, SDS-PAGE, 2 x 56268, sequence calculation); 112000 Da (recombinant His-tagged enzyme, gel filtration)
pH optimum: 6.5
pH range: 5.5-7.5
Temperature optimum: 75 °C
Temperature range: 65-85 °C
Thermal stability: 65 °C (purified recombinant His-tagged enzyme, half-life is 2440 h); 70 °C (purified recombinant His-tagged enzyme, half-life is 254 h); 75 °C (purified recombinant His-tagged enzyme, half-life is 93 h)
Cloning: DNA and amino acid sequence determination and analysis, expression of His-tagged enzyme in Escherichia coli
Purification: recombinant His-tagged enzyme 39fold from Escherichia coli by nickel affinity chromatography
Names used: endo-1,5-alpha-L-arabinanase

Sakamoto, T.; Inui, M.; Yasui, K.; Tokuda, S.; Akiyoshi, M.; Kobori, Y.; Nakaniwa, T.; Tada, T. Biochemical characterization and gene expression of two endo-arabinanases from Penicillium chrysogenum 31B (2012), Appl. Microbiol. Biotechnol., 93, 1087-1096.
Organisms: Penicillium chrysogenum, Penicillium chrysogenum 31B
Protein: abns1 (Q5H7M8) [Penicillium chrysogenum, Penicillium chrysogenum 31B]
Expression: up-regulated (expression of the gene encoding cold-adapted endo-arabinase Abnc is strongly induced by arabinose, arabinitol, and arabinan) [Penicillium chrysogenum]
Post-translational modification: no glycoprotein [Penicillium chrysogenum]
Subunits: monomer (1 * 31000, SDS-PAGE) [Penicillium chrysogenum]
Molecular weight: 27000 Da (gel filtration) [Penicillium chrysogenum]; 31000 Da (1 * 31000, SDS-PAGE) [Penicillium chrysogenum]
pH optimum: 6-7 [Penicillium chrysogenum]
pH range: 5-8 (arabinanase activity drops to about 55% and 70% of the highest activity at pH 5.0 and 8.0, respectively) [Penicillium chrysogenum]
Temperature optimum: 40 °C [Penicillium chrysogenum]; 60 °C [Penicillium chrysogenum]
pH stability: 4-8 [Penicillium chrysogenum]
Thermal stability: 50-60 °C (the enzyme maintains 100% of the initial activity by treatment it at 50°C for 1 h, while approximately 70% of the activity is lost at 60°C) [Penicillium chrysogenum]
Cloning: expressed in Escherichia coli BL21(DE3) cells [Penicillium chrysogenum]
Purification: CM-Toyopearl 650 M column chromatography, Ni Sepharose 6 column chromatography, butyl-Toyopearl column chromatography, and Superdex 75 gel filtration [Penicillium chrysogenum]
Names used: Abnc [Penicillium chrysogenum]; AbnS1 [Penicillium chrysogenum]; cold-adapted endo-arabinanase [Penicillium chrysogenum]; endo-arabinase [Penicillium chrysogenum]

Squina, F.M.; Santos, C.R.; Ribeiro, D.A.; Cota, J.; de Oliveira, R.R.; Ruller, R.; Mort, A.; Murakami, M.T.; Prade, R.A. Substrate cleavage pattern, biophysical characterization and low-resolution structure of a novel hyperthermostable arabinanase from Thermotoga petrophila (2010), Biochem. Biophys. Res. Commun., 399, 505-511.
Organisms: Thermotoga petrophila
Protein: Tpet_0637 (A5IKD4)
Substrates and products: (1->5)-L-alphaarabinan + H2O -> (1->5)-L-arabinooligosaccharides; the enzyme acts on branched arabinan (from sugar beet), but more slowly when compared to linear or debranched arabinan
Specific activity: 152.1 µmol/min/mg (purified protein, using L-arabinan as substrate, at pH 6.0 and 70°C)
Subunits: monomer (1 * 49000, small angle X-ray scattering)
Molecular weight: 49000 Da (1 * 49000, small angle X-ray scattering)
pH optimum: 6
pH range: 4-7 (the enzyme retains more than 75% activity over a pH range from 4.0 to 7.0)
Temperature optimum: 73 °C
Temperature range: 62-80 °C (the enzyme shows relative activity ranging from 77% to 78% at temperatures of 62°C and 80°C, respectively)
Thermal stability: 90-95 °C (the enzyme is fully heat-stable (up to 10 h) and retains activity at temperatures up to 90°C. The enzyme loses its activity only after 90 min when incubated at 95°C)
Cloning: expressed in Escherichia coli BL21 cells
Purification: Ni2+-chelating affinity column chromatography and Superdex 75 gel filtration
Names used: ABNA; endo-1,5-alpha-L-arabinanase

Kuehnel, S.; Westphal, Y.; Hinz, S.W.; Schols, H.A.; Gruppen, H. Mode of action of Chrysosporium lucknowense C1 alpha-L-arabinohydrolases (2011), Biores. Technol., 102, 1636-1643.
Organisms: Chrysosporium lucknowense, Chrysosporium lucknowense C1
Substrates and products: 1,5-alpha-arabinan + H2O -> ? [Chrysosporium lucknowense, Chrysosporium lucknowense C1]; 1,5-L-alpha-arabinoheptaose + H2O -> 1,5-L-alpha-arabinotriose + 1,5-L-alpha-arabinotetraose [Chrysosporium lucknowense, Chrysosporium lucknowense C1]; 1,5-L-alpha-arabinopentaose + H2O -> 1,5-L-alpha-arabinotriose + 1,5-L-alpha-arabinobiose [Chrysosporium lucknowense, Chrysosporium lucknowense C1]; 1,5-L-alpha-arabinotetraose + H2O -> 1,5-L-alpha-arabinobiose + 1,5-L-alpha-arabinobiose [Chrysosporium lucknowense, Chrysosporium lucknowense C1]; 1,5-L-alpha-arabinotriose + H2O -> L-arabinose + 1,5-L-alpha-arabinobiose [Chrysosporium lucknowense, Chrysosporium lucknowense C1]; reduced arabinohexaose + H2O -> arabinotriose + reduced arabinotriose (the enzyme hydrolyzes a branched arabinohexaose with a double substituted arabinose at subsite-2) [Chrysosporium lucknowense]
Inhibitors (-): Abn1 is not inhibited by arabinobiose in the degradation of linear arabinan even when 50 mg/ml arabinobiose are added [Chrysosporium lucknowense]
Specific activity: 26 µmol/min/mg (using linear arabinan as substrate, pH and temperature not specified in the publication) [Chrysosporium lucknowense]
Names used: Abn1 [Chrysosporium lucknowense]; alpha-L-arabinohydrolase [Chrysosporium lucknowense]; endoarabinanase [Chrysosporium lucknowense]

Lim, Y.R.; Yeom, S.J.; Kim, Y.S.; Oh, D.K. Synergistic production of L-arabinose from arabinan by the combined use of thermostable endo- and exo-arabinanases from Caldicellulosiruptor saccharolyticus (2011), Biores. Technol., 102, 4277-4280.
Organisms: Caldicellulosiruptor saccharolyticus
Substrates and products: debranched (1->5)-L-arabinan + H2O -> L-arabinose (under the optimum conditions, 16 g/l L-arabinose is obtained from 20 g/l debranched arabinan with a hydrolysis yield of 80%)
pH optimum: 6 (using sugar beet arabinan as substrate); 6.5 (using debranched arabinan as substrate)
Temperature optimum: 75 °C
Cloning: expressed in Escherichia coli ER2566 cells
Purification: His-Trap column chromatography, gel filtration
Names used: endo-1,5-alpha-L-arabinanase; endo-arabinase

de Sanctis, D.; Inacio, J.M.; Lindley, P.F.; de Sa-Nogueira, I.; Bento, I. New evidence for the role of calcium in the glycosidase reaction of GH43 arabinanases (2010), FEBS J., 277, 4562-4574.
Organisms: Bacillus subtilis
Protein: abn2 (P42293)
Substrates and products: linear 1,5-alpha-L-arabinan + H2O -> L-arabinose + ?
Metals and ions: Ca2+ (isoform Arb43B possesses a cluster containing a calcium ion in the catalytic domain)
Inhibitors (-): EGTA (isoform Arb43B shows a drastic decrease in the activity of the enzyme in the presence of 1 mm EGTA)
KM: 0.076 mM for linear 1,5-alpha-L-arabinan (mutant H318A of isoform Arb43B, pH and temperature not specified in the publication); 0.111 mM for linear 1,5-alpha-L-arabinan (wild type isoform Arb43B, pH and temperature not specified in the publication)
kcat: 3.1 s-1 for linear 1,5-alpha-L-arabinan (mutant H318A of isoform Arb43B, pH and temperature not specified in the publication); 191.6 s-1 for linear 1,5-alpha-L-arabinan (wild type isoform Arb43B, pH and temperature not specified in the publication)
kcat/KM: 0.00004 mM-1 s-1 for linear 1,5-alpha-L-arabinan (mutant H318A of isoform Arb43B, pH and temperature not specified in the publication); 0.00172 mM-1 s-1 for linear 1,5-alpha-L-arabinan (wild type isoform Arb43B, pH and temperature not specified in the publication)
Variants: D171A (the mutant of isoform Arb43B displays no measurable activity); D38A (the mutant of isoform Arb43B displays no measurable activity); E224A (the mutant of isoform Arb43B displays no measurable activity); H318A (the mutant of isoform Arb43B displays a drastic decrease in enzymatic activity); H318Q (enzymatic activity is completely lost in this mutant)
Crystal structure: sitting drop vapor diffusion method, using 65% (w/v) 2-methyl-2,4-pentadiol and 100 mM Tris, pH 8.5
Cloning: expressed in Escherichia coli BL21(DE3) pLysS cells
Purification: His-Trap column chromatography
Names used: ABN; Arb43A (isoform, formally named AbnA); Arb43B (isoform, formally named Abn2); endo-1,5-alpha-L-arabinanase

Huy, N.D.; Thiyagarajan, S.; Choi, Y.E.; Kim, D.H.; Park, S.M. Cloning and characterization of a thermostable endo-arabinanase from Phanerochaete chrysosporium and its synergistic action with endo-xylanase (2013), Bioprocess Biosyst. Eng., 36, 677-685.
Organisms: Phanerodontia chrysosporium
Protein: I6XPK9
Substrates and products: debranched arabinan + H2O -> oligo-alpha-(1->5)-L-arabinoside (highest activity); does not hydrolyze birchwood xylan and 4-nitrophenyl-alpha-L-arabinofuranoside; sugar beet arabinan + H2O -> ?; wheat arabinoxylan + H2O -> ? (lowest activity)
Metals and ions: not influenced by K+ and Mn2+
Inhibitors (-): Ca2+ (about 40% residual activity at 5 mM); Co2+ (about 70% residual activity at 5 mM); Cu2+ (about 10% residual activity at 5 mM); Fe2+ (about 60% residual activity at 5 mM); Fe3+ (about 55% residual activity at 5 mM); Mg2+ (about 80% residual activity at 5 mM); Ni2+ (about 70% residual activity at 5 mM); Zn2+ (about 40% residual activity at 5 mM)
Subunits: x * 33000, SDS-PAGE; x * 33900, calculated from amino acid sequence
Molecular weight: 33000 Da (x * 33000, SDS-PAGE); 33900 Da (x * 33900, calculated from amino acid sequence)
pH optimum: 5
pH range: 3-8 (the enzyme shows 30%, 55%, 100%, 70%, 15% and less than 5% activity at pH 3.0, 4.0, 5.0, 6.0, 7.0, and 8.0, respectively)
Temperature optimum: 60 °C
Temperature range: 30-80 °C (the enzyme shows less than 40% activity at 30°C, less than 50% activity at 40°C, and more than 80% activity at 50°V. Enzyme activity decreases rapidly when the reaction temperature is above 60°C, and the enzyme loses most of ist activity at 80°C)
Cloning: expressed in Pichia pastoris strain GS115
Purification: Ni2+ His-tag column chromatography
Names used: ARA; endo-arabinanase

Shi, H.; Ding, H.; Huang, Y.; Wang, L.; Zhang, Y.; Li, X.; Wang, F. Expression and characterization of a GH43 endo-arabinanase from Thermotoga thermarum (2014), BMC Biotechnol., 14, 35.
Organisms: Pseudothermotoga thermarum
Substrates and products: debranched arabinan + H2O -> oligo-alpha-(1->5)-L-arabinoside; linear arabinan + H2O -> oligo-alpha-(1->5)-L-arabinoside; there is no activity towards 1,4-beta-D-mannan, galactan, 4-nitrophenyl-beta-D-xylopyranoside, and 4-nitrophenyl-alpha-L-arabinofuranoside; sugar beet arabinan + H2O -> oligo-alpha-(1->5)-L-arabinoside
Metals and ions: Ba2+ (113% activity at 1 mM); Ca2+ (113% activity at 1 mM); Mn2+ (128% activity at 1 mM); not affected by Mg2+
Activators (+): SDS (111% activity at 0.1% SDS); Tween 60 (133% activity at 0.05% Tween 60)
Inhibitors (-): Al3+ (complete inhibition at 1 mM); Co2+ (82% residual activity at 1 mM); Cu2+ (complete inhibition at 1 mM); Ni2+ (31% residual activity at 1 mM); Tris (41% residual activity at 0.05% (w/v)); Zn2+ (14% residual activity at 1 mM)
kcat: 349.3 s-1 for linear arabinan (at pH 6.5 and 75°C)
Specific activity: 42.5 µmol/min/mg (with sugar beet arabinan as substrate, at pH 6.5 and 75°C); 199.7 µmol/min/mg (with debranched arabinan as substrate, at pH 6.5 and 75°C); 237.7 µmol/min/mg (with linear arabinan as substrate, at pH 6.5 and 75°C)
Subunits: x * 36000, SDS-PAGE
Molecular weight: 36000 Da (x * 36000, SDS-PAGE)
pH optimum: 6.5
pH range: 5.5-7.5 (about 35% activity at pH 5.5, about 50% activity at pH 7.5)
Temperature optimum: 75 °C
Temperature range: 60-90 °C (about 50% activity at pH 60°C, about 70% activity at pH 70°C, about 95% activity at pH 80°C, about 92% activity at pH 85°C, about 20% activity at 90°C)
Thermal stability: 70-85 °C (the enzyme retains more than 95% of its initial activity at 70°C for 1 h. After being incubated at 80°C for 2 h, the residual activity retained is more than 80% of the initial activity. The enzyme retains more than 90% of its maximum activity at 85°C after 10 min incubation)
Cloning: expressed in Escherichia coli BL21(DE3) cells
Purification: nickel affinity column chromatography
Names used: ABN; endo-arabinanase

Wang, S.; Yang, Y.; Yang, R.; Zhang, J.; Chen, M.; Matsukawa, S.; Xie, J.; Wei, D. Cloning and characterization of a cold-adapted endo-1,5-alpha-L-arabinanase from Paenibacillus polymyxa and rational design for acidic applicability (2014), J. Agric. Food Chem., 62, 8460-8469.
Organisms: Paenibacillus polymyxa, Paenibacillus polymyxa Z6
Protein: abnZ1 (V5LER1) [Paenibacillus polymyxa, Paenibacillus polymyxa Z6]
Substrates and products: linear 1,5-alpha-L-arabinan + H2O -> oligo-alpha-(1->5)-L-arabinoside [Paenibacillus polymyxa, Paenibacillus polymyxa Z6]; no activity with 4-nitrophenyl-alpha-L-arabinofuranoside, beechwood xylan, wheat flour arabinoxylan, larch arabinogalactan, gum arabic, and soluble starch [Paenibacillus polymyxa, Paenibacillus polymyxa Z6]; red debranched arabinan + H2O -> oligo-alpha-(1->5)-L-arabinoside [Paenibacillus polymyxa, Paenibacillus polymyxa Z6]; sugar beet arabinan + H2O -> oligo-alpha-(1->5)-L-arabinoside [Paenibacillus polymyxa, Paenibacillus polymyxa Z6]
KM: 0.1177 mM for linear 1,5-alpha-L-arabinan (at 40°C and pH 6.0) [Paenibacillus polymyxa]
kcat: 68.7 s-1 for linear 1,5-alpha-L-arabinan (wild type enzyme, at 40°C and pH 6.0) [Paenibacillus polymyxa]; 99.7 s-1 for linear 1,5-alpha-L-arabinan (mutant enzyme H218D, at 40°C and pH 6.0) [Paenibacillus polymyxa]
Specific activity: 73.4 µmol/min/mg (with linear linear 1,5-alpha-L-arabinan as substrate, at 40°C, pH 6.0) [Paenibacillus polymyxa]
Variants: H218D (the mutant shows higher catalytic efficiency, kcat is improved about 45% versus that of the wild type enzyme) [Paenibacillus polymyxa]; H218E (the mutant is active, but it does not change the enzymatic property obviously under acidic condition compared with the wild type enzyme) [Paenibacillus polymyxa]; H218K (inactive) [Paenibacillus polymyxa]; H218R (inactive) [Paenibacillus polymyxa]; H297D (inactive) [Paenibacillus polymyxa]; H297E (inactive) [Paenibacillus polymyxa]; H297K (inactive) [Paenibacillus polymyxa]; H297R (inactive) [Paenibacillus polymyxa]; H48D (inactive) [Paenibacillus polymyxa]; H48E (inactive) [Paenibacillus polymyxa]; H48K (inactive) [Paenibacillus polymyxa]; H48R (inactive) [Paenibacillus polymyxa]
Subunits: x * 35477, calculated from amino acid sequence [Paenibacillus polymyxa]
Molecular weight: 35477 Da (x * 35477, calculated from amino acid sequence) [Paenibacillus polymyxa]
pH optimum: 6 [Paenibacillus polymyxa]
pH range: 5-7 (the enzyme achieves about 20.4 and 83.6% of the maximal activity at pH 5.0 and 7.0, respectively) [Paenibacillus polymyxa]
Temperature optimum: 40 °C [Paenibacillus polymyxa]
pI: 9.2 (calculated from amino acid sequence) [Paenibacillus polymyxa]
pH stability: 5-7 (the enzyme is stable at pH 7.0 compared with 55.5 and 5.78% of maximal activity remaining after 30 min of incubation at pH 6.0 and 5.0 respectively) [Paenibacillus polymyxa]
Thermal stability: 5 °C (the specific activity of the enzyme remains 54.1% of maximum at 5°C) [Paenibacillus polymyxa]
Cloning: expressed in Escherichia coli BL21(DE3) cells [Paenibacillus polymyxa]
Purification: Ni-Sepharose column chromatography [Paenibacillus polymyxa]
Names used: AbnZ1 [Paenibacillus polymyxa]; endo-1,5-alpha-L-arabinase [Paenibacillus polymyxa]

McVey, C.E.; Ferreira, M.J.; Correia, B.; Lahiri, S.; de Sanctis, D.; Carrondo, M.A.; Lindley, P.F.; de Sa Nogueira, I.; Soares, C.M.; Bento, I. The importance of the Abn2 calcium cluster in the endo-1,5-arabinanase activity from Bacillus subtilis (2014), J. Biol. Inorg. Chem., 19, 505-513.
Organisms: Bacillus subtilis, Bacillus subtilis 168
Protein: abn2 (P42293) [Bacillus subtilis, Bacillus subtilis 168]
Substrates and products: 1,5-alpha-L-arabinan + H2O -> oligo-alpha-(1->5)-L-arabinoside + L-arabinose [Bacillus subtilis, Bacillus subtilis 168]; sugar beet arabinan + H2O -> oligo-alpha-(1->5)-L-arabinoside + L-arabinose [Bacillus subtilis, Bacillus subtilis 168]
Metals and ions: Ca2+ (the enzyme contains Ca2+ which also stimulates activity) [Bacillus subtilis]; Mn2+ (stimulates activity) [Bacillus subtilis]; Ni2+ (stimulates activity) [Bacillus subtilis]
Inhibitors (-): EDTA [Bacillus subtilis]; EGTA [Bacillus subtilis]
Variants: H318Q (inactive, contains Ni2+ instead of Ca2+) [Bacillus subtilis]
Crystal structure: vapor diffusion method, using 10 mM NiCl2, 100 mM tris(hydroxymethyl)aminomethane-HCl pH 8.5, and 20% PEG 2000 monomethyl ether [Bacillus subtilis]
Cloning: expressed in Escherichia coli BL21(DE3) pLysS cells [Bacillus subtilis]
Purification: HisTrap column chromatography [Bacillus subtilis]
Names used: Abn2 [Bacillus subtilis]; endo-1,5-arabinase [Bacillus subtilis]

Kim, Y.; Lim, Y.; Oh, D. L-Arabinose production from sugar beet arabinan by immobilized endo- and exo-arabinanases from Caldicellulosiruptor saccharolyticus in a packed-bed reactor (2012), J. Biosci. Bioeng., 113, 239-241.
Organisms: Caldicellulosiruptor saccharolyticus
Substrates and products: sugar beet arabinan arabinan + H2O -> L-arabinose + ? (product: conversion yield of 83% at pH 5.0 and 75°C for 216 h)
pH optimum: 6 (free and Duolite A568-immobilized enzyme)
Temperature optimum: 75 °C (free enzyme); 80 °C (Duolite A568-immobilized enzyme)
pI: 9.4 (isoelectric focusing)
Thermal stability: 70-80 °C (the half-lives of the immobilized endoarabinanase at 70°C, 75°C, and 80°C are 745, 290, and 64 h, respectively)
Names used: endo-1,5-alpha-L-arabinanase; endo-arabinanase

Park, J.M.; Jang, M.U.; Kang, J.H.; Kim, M.J.; Lee, S.W.; Song, Y.B.; Shin, C.S.; Han, N.S.; Kim, T.J. Detailed modes of action and biochemical characterization of endo-arabinanase from Bacillus licheniformis DSM13 (2012), J. Microbiol., 50, 1041-1046.
Organisms: Bacillus licheniformis, Bacillus licheniformis DSM 13
Protein: abnA (Q65GB9), BL02653 (Q65L63) [Bacillus licheniformis, Bacillus licheniformis DSM 13]
Natural substrates and products: 1,5-alpha-L-arabinan + H2O -> oligo-alpha-(1->5)-L-arabinoside [Bacillus licheniformis, Bacillus licheniformis DSM 13]
Substrates and products: debranched 1,5-alpha-L-arabinan + H2O -> ? (highest activity) [Bacillus licheniformis, Bacillus licheniformis DSM 13]; linear 1,5-alpha-L-arabinan + H2O -> ? [Bacillus licheniformis, Bacillus licheniformis DSM 13]; the enzyme randomly cleaves the internal alpha-(1,5)-linked L-arabinofuranosyl residues of a branchless arabinan backbone to release arabinotriose mainly, although a small amount of arabino-oligosaccharide intermediates is also liberated [Bacillus licheniformis, Bacillus licheniformis DSM 13]; sugar beet arabinan + H2O -> ? (weak activity) [Bacillus licheniformis, Bacillus licheniformis DSM 13]
Specific activity: 0.13 µmol/min/mg (sugar beet arabinan as substrate, in 50 mM sodium acetate buffer (pH 6.0) at 55°C) [Bacillus licheniformis]; 64.52 µmol/min/mg (with linear 1,5-alpha-L-arabinan as substrate, in 50 mM sodium acetate buffer (pH 6.0) at 55°C) [Bacillus licheniformis]; 71.69 µmol/min/mg (with debranched 1,5-alpha-L-arabinan as substrate, in 50 mM sodium acetate buffer (pH 6.0) at 55°C) [Bacillus licheniformis]
Subunits: x * 30000, recombinant enzyme, SDS-PAGE [Bacillus licheniformis]; x * 36358, calculated from amino acid sequence [Bacillus licheniformis]
Molecular weight: 30000 Da (x * 30000, recombinant enzyme, SDS-PAGE) [Bacillus licheniformis]; 36358 Da (x * 36358, calculated from amino acid sequence) [Bacillus licheniformis]
pH optimum: 6 [Bacillus licheniformis]
pH range: 5-6.5 (activity is markedly reduced to about 50% at pH 5.0 and at pH 6.5, respectively) [Bacillus licheniformis]
Temperature optimum: 55 °C [Bacillus licheniformis]
Temperature range: 30-70 °C (about 45% activity at 30°C, about 65% activity at 40°C, about 85% activity at 50°C, about 80% activity at 60°C, and about 20% activity at 70°C) [Bacillus licheniformis]
pH stability: 3-12 (the enzyme shows more than 60% activity at pH 5.0-11.0 after 1 h incubation) [Bacillus licheniformis]
Thermal stability: 50-60 °C (the half-life of the enzyme at 50, 55, and 60°C are 280, 152, and 30 min, respectively) [Bacillus licheniformis]
Cloning: expressed in Escherichia coli BL21(DE3) cells [Bacillus licheniformis]
Purification: Ni-NTA column chromatography [Bacillus licheniformis]
Names used: abnA1 (isoform) [Bacillus licheniformis]; abnA2 (isoform) [Bacillus licheniformis]; ABNase [Bacillus licheniformis]; endo-(1,5)-alpha-L-arabinanase [Bacillus licheniformis]; endo-arabinanase [Bacillus licheniformis]

Nafisi, M.; Stranne, M.; Zhang, L.; van Kan, J.A.; Sakuragi, Y. The endo-arabinanase BcAra1 is a novel host-specific virulence factor of the necrotic fungal phytopathogen Botrytis cinerea (2014), Mol. Plant Microbe Interact., 27, 781-792.
Organisms: Botrytis cinerea, Botrytis cinerea IK2018
Substrates and products: debranched 1,5-alpha-L-arabinan + H2O -> ? (best substrate) [Botrytis cinerea, Botrytis cinerea IK2018]; linear 1,5-alpha-L-arabinan + H2O -> ? [Botrytis cinerea, Botrytis cinerea IK2018]; the enzyme fails to cleave 1,5-alpha-arabinobiose, branched arabinan, arabinoxylan, arabinogalactan, xylan, and galactan [Botrytis cinerea, Botrytis cinerea IK2018]; sugar beet arabinan + H2O -> ? (weak activity) [Botrytis cinerea, Botrytis cinerea IK2018]
Function: physiological function (the enzyme plays an important role as a virulence factor during the infection of Arabidopsis thaliana, but the enzyme is not required for full virulence of Botrytis cinerea on Nicotiana benthamiana and tomato) [Botrytis cinerea]
Cloning: expressed in Nicotiana benthamiana [Botrytis cinerea]
Names used: alpha-1,5-L-endo-arabinanase [Botrytis cinerea]; ARA1 [Botrytis cinerea]; endo-arabinanase [Botrytis cinerea]

Sun, M.; Zhang, X.; Xin, Y. Purification and characterization of an endo-D-arabinase produced by Cellulomonas (2012), Protein J., 31, 51-58.
Organisms: Cellulomonas sp.
Natural substrates and products: arabinogalactan + H2O -> hexa-alpha-(1->5)-arabinofuranoside + ?
KM: 0.0556 mM for arabinogalactan (at pH 8.0 and 40°C)
Subunits: x * 45000, SDS-PAGE
Molecular weight: 45000 Da (x * 45000, SDS-PAGE)
pH optimum: 8
Temperature optimum: 40 °C
pH stability: 6-9 (the enzyme remains stable at pH 6.0-9.0 after 24 h incubation)
Thermal stability: 50 °C (no obvious enzymatic activity decline is observed for enzyme incubated at 40°C for 120 min. The enzyme retains the most of its initial enzyme activity at 50°C for a 120 min incubation. However, the activity decreases rapidly following its incubation at 60°C)
Purification: DEAE Sepharose column chromatography, Sephacryl S-300 gel filtration, and Blue Sepharose affinity chromatography
Names used: CEDAase; endo-D-arabinase

Benassi, V.M.; de Lucas, R.C.; Jorge, J.A.; Polizeli, M.L. Screening of thermotolerant and thermophilic fungi aiming beta-xylosidase and arabinanase production (2014), Braz. J. Microbiol., 45, 1459-1467 .
Organisms: Aspergillus thermomutatus
Function: physiological function (screening of thermophilic and thermotolerant filamentous fungi for the production of beta-xylosidase and arabinanase at different temperatures. beta-Xylosidase and arabinanase activities from mycelial extract (intracellular form) are higher in cultures grown at high temperatures (35-40°C), while the correspondent extracellular activities are favorably secreted from cultures at 30°C. Aspergillus niger and Aspergillus thermomutatus are the filamentous fungi with the most expressive production of beta-xylosidase and arabinanase, respectively)

Chen, Z.; Liu, Y.; Yan, Q.; Yang, S.; Jiang, Z. Biochemical characterization of a novel endo-1,5-alpha-L-arabinanase from Rhizomucor miehei (2015), J. Agric. Food Chem., 63, 1226-1233 .
Organisms: Rhizomucor miehei
Protein: A0A0C4JZB0
Substrates and products: debranched (1->5)-L-arabinan + H2O -> L-arabinose + L-arabinosyl-alpha-(1->5)-L-arabinoside + ?; no substrates: birchwood xylan, 4-nitrophenyl-alpha-L-arabinofuranoside, 4-nitrophenyl-alpha-L-arabinopyranoside, and 4-nitrophenyl-beta-D-xylopyranoside; sugar beet arabinan + H2O -> L-arabinose + L-arabinosyl-alpha-(1->5)-L-arabinoside (48% of the activity with debranched (1->5)-L-arabinan)
Metals and ions: Co2+ (1 mM, 108% of initial activity); Na+ (1 mM, 113% of initial activity)
Activators (+): 2-mercaptoethanol (1 mM, 110% of initial activity); SDS (1 mM, 112% of initial activity)
Inhibitors (-): Ag+ (1 mM, 34% residual activity); Cr2+ (1 mM, 12% residual activity); EDTA (1 mM, 62% residual activity); Fe3+ (1 mM, 18% residual activity); Hg2+ (1 mM, 8% residual activity); Sn2+ (1 mM, 30% residual activity); Zn2+ (1 mM, 34% residual activity)
Specific activity: 109 µmol/min/mg (substrate debranched arabinan, pH 5.5, 45°C)
Subunits: x * 40600, SDS-PAGE, x * 33500, calculated
pH optimum: 5.5
Temperature optimum: 55 °C
pI: 4.3 (calculated)
pH stability: 5-8.5
Thermal stability: 45 °C (pH 5.0-8.5, stable up to); 50 °C (30 min, 70% residual activity)
Cloning: expression in Escherichia coli
Application: degradation (synergistic action of arase and pectinase can significantly improve the degradation of sugar beet pulp)
Names used: arase

Squina, F.; Prade, R.; Wang, H.; Murakami, M. Expression, purification, crystallization and preliminary crystallographic analysis of an endo-1,5-alpha-L-arabinanase from hyperthermophilic Thermotoga petrophila (2009), Acta Crystallogr. Sect. F, 65, 902-905 .
Organisms: Thermotoga petrophila, Thermotoga petrophila DSM 13995
Protein: Tpet_0637 (A5IKD4) [Thermotoga petrophila, Thermotoga petrophila DSM 13995]
Crystal structure: crystallization is performed by the sitting-drop vapour-diffusion method. Single crystals are obtained from a solution containing 0.1 M MES buffer pH 6.5, 0.8 M ammonium sulfate, 0.1 M EDTA, 0.1 M L-proline and 5% (v/v) dioxane. X-ray diffraction data are collected to a resolution of 2.86 A using synchrotron radiation. The diffraction pattern is indexed in the tetragonal space group P422, with unit-cell parameters a = b = 83.71, c = 408.25 A [Thermotoga petrophila]
Cloning: overexpressed in Escherichia coli Top10 [Thermotoga petrophila]
Application: biofuel production (conversion of lignocellulosic biomass to biofuels. Endo-1,5-alpha-L-arabinanase hydrolyzes alpha-1,5-arabinofuranosidic bonds in hemicelluloses such as arabinoxylan and arabinan as well as in other arabinose-containing polysaccharides) [Thermotoga petrophila]
Names used: Tpet_0637 [Thermotoga petrophila]

Yamaguchi, A.; Sogabe, Y.; Fukuoka, S.; Sakai, T.; Tada, T. Structures of endo-1,5-alpha-L-arabinanase mutants from Bacillus thermodenitrificans TS-3 in complex with arabino-oligosaccharides (2018), Acta Crystallogr. Sect. F, 74, 774-780 .
Organisms: Geobacillus thermodenitrificans
Protein: abn-ts (Q93HT9)
Variants: D147N (inactive mutant enzyme); D27A (inactive mutant enzyme)
Crystal structure: sitting-drop vapor-diffusion method at 20°C. Crystal structures of inactive mutant enzymes D27A and D147N, are determined in complex with arabino-oligosaccharides
Cloning: expression in Escherichia coli BL21(DE3) cells as fusion proteins with a His-tag at the C-terminus

Machado, C.B.; Citadini, A.P.; Goldbeck, R.; de Lima, E.A.; Figueiredo, F.L.; da Silva, T.M.; Hoffmam, Z.B.; de Sousa, A.S.; Squina, F.M.; de Lourdes Teixeira de Moraes Polizeli, M.; Ruller, R.; Ward, R.J. Increased biomass saccharification by supplementation of a commercial enzyme cocktail with endo-arabinanase from Bacillus licheniformis (2015), Biotechnol. Lett., 37, 1455-1462 .
Organisms: Bacillus licheniformis
Substrates and products: branched arabinan + H2O -> ? (branched arabinan from sugar beet. Hydrolyzed at 12% compared to debranched arabinan); debranched arabinan + H2O -> ?; linear arabinan + H2O -> ? (hydrolyzed at 62% compared to debranched arabinan); no activity with: laminarin, lichenan, galactomannan, beta-glucan, wheat and rye arabinoxylan, xyloglucan, carboxymethyl cellulose, pectin from fruits, larch arabinogalactan, galactan (potato), xylan from beechwood, and 1,4-beta-mannan
Metals and ions: CaCl2 (5 mM, 1.1fold activation); KCl (5 mM, 1.1fold activation); LiCl (5 mM, 1.2fold activation); MgCl2 (5 mM, 1.3fold activation)
Inhibitors (-): Cu2+ (5 mM, complete inhibition); EDTA (10 mM, 58% loss of activity); EGTA (10 mM, 30% loss of activity); Fe3+ (5 mM, complete inhibition); Zn2+ (5 mM, complete inhibition)
Molecular weight: 33000 Da
pH optimum: 5.5-6.5
pH range: 5-8.5 (pH 5.0: about 65% of maximal activity, pH 8.5: about 40% of maximal activity)
Temperature optimum: 35-40 °C
Temperature range: 30-45 °C (30°C: about 75% of maximal activity, 45°C: about 70% of maximal activity)
Thermal stability: 50 °C (50% loss of activity after 30 min incubation at 50°C. After 60 min the activity is about 20% of the initial value)
Stability: the enzyme stability increases 128fold when immobilized with glyoxyl agarose
Application: the hydrolysis of pretreated sugar cane biomass increases by 15% when a commercial enzyme cocktail is supplemented with immobilized ABNase. Pectin hydrolysis by recombinant ABNase plays a role in the effective application of enzymatic cocktails for biomass saccharification
Names used: ABNase; endo-arabinanase

Vilches, F.; Ravanal, M.C.; Bravo-Moraga, F.; Gonzalez-Nilo, D.; Eyzaguirre, J. Penicillium purpurogenum produces a novel endo-1,5-arabinanase, active on debranched arabinan, short arabinooligosaccharides and on the artificial substrate p-nitrophenyl arabinofuranoside (2018), Carbohydr. Res., 455, 106-113 .
Organisms: Talaromyces purpureogenus
Protein: A0A2H4RAB6
Substrates and products: 4-nitrophenyl alpha-L-arabinofuranoside + H2O -> 4-nitrophenol + alpha-L-arabinofuranose; 4-nitrophenyl beta-D-glucopyranoside + H2O -> 4-nitrophenol + beta-D-glucopyranose; 4-nitrophenyl beta-D-xylopyranoside + H2O -> 4-nitrophenol + beta-D-xylopyranose; debranched arabinan + H2O -> arabinose + arabinobiose + arabinotriose; no activity with birchwood xylan, beechwood xylan, citric pectin and arabinogalactan; sugar beet arabinan + H2O -> ?
Metals and ions: the addition of Ca2+ has no effect
Inhibitors (-): EDTA (inhibits slightly); EGTA (inhibits slightly)
KM: 0.26 mM for 4-nitrophenyl beta-D-xylopyranoside (pH 4.5, 37°C); 0.47 mM for 4-nitrophenyl beta-D-glucopyranoside (pH 4.5, 37°C); 5.37 mM for 4-nitrophenyl alpha-L-arabinofuranoside (pH 4.5, 37°C)
Subunits: x * 38000, SDS-PAGE; x * 33478, calculated from sequence
Molecular weight: 33478 Da (calculated from sequence); 38000 Da (SDS-PAGE)
pH optimum: 4.5
pH range: 3.5-5 (pH 3.5: about 45% of maximal activity, pH 5.0: about 50% of maximal activity)
Temperature optimum: 30-35 °C
Temperature range: 15-40 °C (15°C: about 45% of maximal activity, 40°C: about 70% of maximal activity)
pH stability: 4 (most stable at pH 4)
Thermal stability: 40 °C (good stability up to 40°C for 1 h)
Cloning: expression in Pichia pastoris
Names used: Abn1; endo-1,5-arabinanase